Regulon: IscR regulon
Organism: Cupriavidus taiwanensis
Source: RegPrecise 3
Regulator type: Transcription factor
Regulation mode: repressor
Size: 9 genes in 1 operons
Method: comparative genomics reconstruction; positions are relative to the first gene's start codon
Biological process: Iron-sulfur cluster biogenesis
Effector: Iron-sulfur cluster redox state
Regulator family: Rrf2
Regulator locus tag: RALTA_A1138
Regulog: IscR - Ralstonia

Regulated operons:
Operon iscR-iscS-iscU-iscA-RSc1022-hscB-hscA-fdx-yhfJ
  Sites: GTAGTTGACTGAATTAGTCGGGTAC at -92 (score 6.9); ATACTTGACGGAAACGATCAAGTAT at -63 (score 6.8)
  iscR (RALTA_A1138): Iron-sulfur cluster regulator IscR
  iscS (RALTA_A1139): Cysteine desulfurase (EC 2.8.1.7), IscS subfamily
  iscU (RALTA_A1140): Iron-sulfur cluster assembly scaffold protein IscU
  iscA (RALTA_A1141): Iron binding protein IscA for iron-sulfur cluster assembly
  RSc1022 (RALTA_A1142): hypothetical protein
  hscB (RALTA_A1143): Chaperone protein HscB
  hscA (RALTA_A1144): Chaperone protein HscA
  fdx (RALTA_A1145): ferredoxin, 2Fe-2S type, ISC system
  yhfJ (RALTA_A1146): putative Fe-S cluster assembly protein
